Schematic model of purinergic signalling from L-cells to local targets
Adenosine triphosphate is co-secreted with glucagon-like peptide-1 to modulate intestinal enterocytes and afferent neurons. Van B. Lu, et al. Nat Commun. 2019;10:1029. PMC6399286, F7

Schematic model of purinergic signalling from L-cells to local targets. ATP released together with GLP-1 and PYY from L-cells, exemplified here by angiotensin receptor stimulation, can activate purinergic receptors located on neighbouring enterocytes, potentially modulating fluid secretion by opening of Ca2+-sensitive K+ channels. ATP released from L-cells also targets local nerve terminals of vagal afferent neurons deriving from the nodose ganglion (brown cell) which express purinergic P2X3 receptors, providing ATP neurotransmitter mediated signalling pathway from the intestinal epithelium to the brainstem

Candidate Homo sapiens genes, from OCR of the figure and alias matching: GCG, GLP1R, ZGLP1, PYY, ATP8A2, AGTR1, ATM, SLC33A1, PGR-AS1, P2RY2, P2RX3
